# C1y-C8y:*-*:C1z+C2x+O1a-C8y+C8x+O1a; C1z-C8y:C6a-*:C1y+C8y+O1a-C8y+C8y+O1a
KEGG reaction class RC02457 (atom-type changes at the reaction centre, the different atoms and the matched atoms)

## Substrate-product pairs
  Phenanthrene-3,4-diol / cis-3,4-Phenanthrenedihydrodiol-4-carboxylate

## Reactions
  cis-3,4-Phenanthrenedihydrodiol-4-carboxylate <=> Phenanthrene-3,4-diol + CO2 (R09166)

## Pathways
  Polycyclic aromatic hydrocarbon degradation (rn00624)
  Microbial metabolism in diverse environments (rn01120)
